Retinol metabolism in Pongo abelii (Sumatran orangutan) (Pongo pygmaeus abelii)

Class: Cofactor metabolism

Member: Cytochrome P450 1A2, gene CYP1A2, UniProt Q5RBQ1, EC 1.14.14.1, 4.2.1.152
  an organic molecule + reduced [NADPH--hemoprotein reductase] + O2 => an alcohol + oxidized [NADPH--hemoprotein reductase] + H2O + H(+) [RHEA:17149]
  17beta-estradiol + reduced [NADPH--hemoprotein reductase] + O2 => 2-hydroxy-17beta-estradiol + oxidized [NADPH--hemoprotein reductase] + H2O + H(+) [RHEA:47212]
  17beta-estradiol + reduced [NADPH--hemoprotein reductase] + O2 => 4-hydroxy-17beta-estradiol + oxidized [NADPH--hemoprotein reductase] + H2O + H(+) [RHEA:47280]
  estrone + reduced [NADPH--hemoprotein reductase] + O2 => 2-hydroxyestrone + oxidized [NADPH--hemoprotein reductase] + H2O + H(+) [RHEA:47208]
  estrone + reduced [NADPH--hemoprotein reductase] + O2 => 4-hydroxyestrone + oxidized [NADPH--hemoprotein reductase] + H2O + H(+) [RHEA:47292]
  cholesterol + reduced [NADPH--hemoprotein reductase] + O2 => 25-hydroxycholesterol + oxidized [NADPH--hemoprotein reductase] + H2O + H(+) [RHEA:50256]
  all-trans-retinol + reduced [NADPH--hemoprotein reductase] + O2 => all-trans-retinal + oxidized [NADPH--hemoprotein reductase] + 2 H2O + H(+) [RHEA:42092]
  all-trans-retinal + reduced [NADPH--hemoprotein reductase] + O2 => all-trans-retinoate + oxidized [NADPH--hemoprotein reductase] + H2O + 2 H(+) [RHEA:42088]
  (5Z,8Z,11Z,14Z)-eicosatetraenoate + reduced [NADPH--hemoprotein reductase] + O2 => (14R,15S)-epoxy-(5Z,8Z,11Z)-eicosatrienoate + oxidized [NADPH--hemoprotein reductase] + H2O + H(+) [RHEA:49860]
  (5Z,8Z,11Z,14Z)-eicosatetraenoate + reduced [NADPH--hemoprotein reductase] + O2 => (14S,15R)-epoxy-(5Z,8Z,11Z)-eicosatrienoate + oxidized [NADPH--hemoprotein reductase] + H2O + H(+) [RHEA:49856]
  (5Z,8Z,11Z,14Z,17Z)-eicosapentaenoate + reduced [NADPH--hemoprotein reductase] + O2 => (17R,18S)-epoxy-(5Z,8Z,11Z,14Z)-eicosatetraenoate + oxidized [NADPH--hemoprotein reductase] + H2O + H(+) [RHEA:39779]
  (4Z,7Z,10Z,13Z,16Z,19Z)-docosahexaenoate + reduced [NADPH--hemoprotein reductase] + O2 => (19R,20S)-epoxy-(4Z,7Z,10Z,13Z,16Z)-docosapentaenoate + oxidized [NADPH--hemoprotein reductase] + H2O + H(+) [RHEA:52120]
  (5S)-hydroperoxy-(6E,8Z,11Z,14Z)-eicosatetraenoate => 5-oxo-(6E,8Z,11Z,14Z)-eicosatetraenoate + H2O [RHEA:48632]
  (12S)-hydroperoxy-(5Z,8Z,10E,14Z)-eicosatetraenoate => 12-oxo-(5Z,8Z,10E,14Z)-eicosatetraenoate + H2O [RHEA:37947]
  (15S)-hydroperoxy-(5Z,8Z,11Z,13E)-eicosatetraenoate => 15-oxo-(5Z,8Z,11Z,13E)-eicosatetraenoate + H2O [RHEA:48636]
  (13S)-hydroperoxy-(9Z,11E)-octadecadienoate => 13-oxo-(9Z,11E)-octadecadienoate + H2O [RHEA:48716]
  (5Z,8Z,11Z,14Z)-eicosatetraenoate + reduced [NADPH--hemoprotein reductase] + O2 => 13-hydroxy-(5Z,8Z,11Z,14Z)-eicosatetraenoate + oxidized [NADPH--hemoprotein reductase] + H2O + H(+) [RHEA:52292]
  (5Z,8Z,11Z,14Z)-eicosatetraenoate + reduced [NADPH--hemoprotein reductase] + O2 => 19-hydroxy-(5Z,8Z,11Z,14Z)-eicosatetraenoate + oxidized [NADPH--hemoprotein reductase] + H2O + H(+) [RHEA:39759]
  (9Z,12Z)-octadecadienoate + reduced [NADPH--hemoprotein reductase] + O2 => 11-hydroxy-(9Z,12Z)-octadecadienoate + oxidized [NADPH--hemoprotein reductase] + H2O + H(+) [RHEA:52284]
  Cofactors: heme
  Location: Endoplasmic reticulum membrane; Peripheral membrane protein. Microsome membrane; Peripheral membrane protein
  Function: A cytochrome P450 monooxygenase involved in the metabolism of various endogenous substrates, including fatty acids, steroid hormones and vitamins. Mechanistically, uses molecular oxygen inserting one oxygen atom into a substrate, and reducing the second into a water molecule, with two electrons provided by NADPH via cytochrome P450 reductase (NADPH--hemoprotein reductase). Catalyzes the hydroxylation of carbon-hydrogen bonds. Exhibits high catalytic activity for the formation of hydroxyestrogens from estrone (E1) and 17beta-estradiol (E2), namely 2-hydroxy E1 and E2. Metabolizes cholesterol toward 25-hydroxycholesterol, a physiological regulator of cellular cholesterol homeostasis. May act as a major enzyme for all-trans retinoic acid biosynthesis in the liver. Catalyzes two successive oxidative transformation of all-trans retinol to all-trans retinal and then to the active form all-trans retinoic acid. Primarily catalyzes stereoselective epoxidation of the last double bond of polyunsaturated fatty acids (PUFA), displaying a strong preference for the (R,S) stereoisomer. Catalyzes bisallylic hydroxylation and omega-1 hydroxylation of PUFA. May also participate in eicosanoids metabolism by converting hydroperoxide species into oxo metabolites (lipoxygenase-like reaction, NADPH-independent). Plays a role in the oxidative metabolism of xenobiotics. Catalyzes the N-hydroxylation of heterocyclic amines and the O-deethylation of phenacetin. Metabolizes caffeine via N3-demethylation.
  Evidence for the pathway: by similarity
